Pathogenesis of the complement-mediated autoinflammatory disease atypical hemolytic uremic syndrome
Horror Autoinflammaticus: The Molecular Pathophysiology of Autoinflammatory Disease. Seth L. Masters, et al. Annu Rev Immunol. ;27:621-668. PMC2996236, Figure 5

Pathogenesis of the complement-mediated autoinflammatory disease atypical hemolytic uremic syndrome. Activating gain-of-function mutations in CFB increase C3bBb convertase stability and lead to permanent activation of the alternative pathway of complement. Autoantibodies against, and inactivating mutations within negative regulators of this process have also been described, such as for complement factor H (CFH) and membrane cofactor protein (MCP), which are cofactors for the inactivation of C3b by complement factor I (CFI). Asterisks denote proteins that carry mutations with known disease associations.

Candidate Homo sapiens genes, from OCR of the figure and alias matching: C5, CFI, CFB
